MIBiG BGC0000706: kanamycin

Organism: Streptomyces kanamyceticus (NCBI taxon 1967)
Biosynthetic class: saccharide
Locus: AB254081.1
Annotation: completeness unknown, quality questionable.

Compounds
- kanamycin: C18H36N4O11, 484.2381 Da; SMILES C1[C@H]([C@@H]([C@H]([C@@H]([C@H]1N)O[C@@H]2[C@@H]([C@H]([C@@H]([C@H](O2)CN)O)O)O)O)O[C@@H]3[C@@H]([C@H]([C@@H]([C@H](O3)CO)O)N)O)N; database ids pubchem:6032

Genes, in cluster order
- BAE95600.1 (414 aa, + strand): glycosyltransferase. predicted role: biosynthetic, additional; domains Glycos_transf_1
- BAE95601.1 (335 aa, + strand): conserved hypothetical protein
- BAE95602.1 (132 aa, + strand): conserved hypothetical protein
- BAE95603.1 (189 aa, - strand): conserved hypothetical protein
- BAE95604.1 (593 aa, + strand): putative dehydrogenase. predicted role: biosynthetic, additional
- BAE95605.1 (269 aa, + strand): putative transcriptional regulator. predicted role: regulatory
- BAE95606.1 (445 aa, + strand): putative crotonyl CoA reductase. predicted role: biosynthetic, additional; domain order PKS_ER
- BAE95607.1 (682 aa, + strand): putative coenzyme B12-dependent mutase
- BAE95608.1 (321 aa, + strand): putative citratelyase
- BAE95609.1 (170 aa, + strand): conserved hypothetical protein
- BAE95610.1 (401 aa, + strand): putative acyl-CoA dehydrogenase. predicted role: biosynthetic, additional; domains Acyl-CoA_dh_N, Acyl-CoA_dh_M, Acyl-CoA_dh_1
- BAE95611.1 (218 aa, + strand): putative phosphatidylserine decarboxylase
- BAE95612.1 (260 aa, + strand): putative phosphatidylserine synthase

References: PMID 16766657